Lysophosphatidic Acid LPA1 Signalling (SMP0063746, PW064736)

Organism: Homo sapiens
Category: Protein Pathway / Immunological; Gene Regulatory; Cytokine Signaling; Cytoskeletal Signaling; Kinase Signaling; Cellular Response

Description
Lysophosphatidic acid (LPA) is a water-soluble phospholipid derivative and a potent signalling molecule that binds to six known lysophosphatidic acid receptors (LPARs), named LPA1-LPA6. All six receptors belong to the G protein-coupled receptor (GPCR) superfamily which initiates intracellular signalling cascades via four G protein classes differentiated by their α subunit type: Gαs, Gαi/o, Gαq/11, Gα12/13. GPCRs mediate a wide range of biological processes, including cell survival, proliferation, migration, and differentiation, vascular regulation, and cytokine release. Due to LPA's physiological importance, abnormal LPA signalling likely contributes to the pathophysiology of many diseases. LPA biosynthesis proceeds through two major pathways: (1) the conversion of lysophospholipids (e.g. LPC, LPE, LPS) into LPA via autotaxin (ATX/Enpp2) and (2) the conversion of phosphatidic acid (PA) into LPA via phospholipase A1 or A2 (PLA1/PLA2). The binding of LPA to an LPAR allosterically activates the heterotrimeric G protein by exchanging GDP for GTP at the G protein's alpha subunit. This results in the dissociation of a Gα-GTP monomer and a Gβγ dimer from the receptor which allows both complexes to begin signalling cascades via downstream effectors. LPA1 signalling has been implicated in important processes such as cell survival, proliferation, adhesion, migration, immune function, and myelination. This receptor can couple with the G proteins Gαi/o, Gαq/11, and Gα12/13. The Gαi/o subunit inhibits the enzyme adenylyl cyclase (AC) which catalyzes the production of the important secondary messenger 3',5'-cyclic AMP (cAMP) from adenosine triphosphate (ATP). Other downstream effectors of Gαi/o include the MAPK/ERK pathway, the PI3K/Akt pathway, and P13K/Rac signalling. The Gαq/11 subunit activates phospholipase C (PLC) which cleaves the membrane lipid phosphatidylinositol 4,5-bisphosphate (PIP2) into the secondary messengers inositol 1,4,5-trisphosphate (IP3) and diacylglycerol (DAG). IP3 diffuses through the cytoplasm to the ER and binds to the inositol 1,4,5-trisphosphate (Ins3P) receptor, releasing calcium from the endoplasmic reticulum into the cytoplasm. Both calcium and DAG activate the kinase activity of protein kinase C beta (PKC). Among many other functions, PKC activates NF-κB. This leads to increased antigen presentation and increased expression of pro-inflammatory cytokines, cell adhesion molecules, and chemotactic factors. The Gα12/13 subunit regulates cell motility and cytoskeletal remodelling by activating the Rho/ROCK and Rho/SRF pathways.

Reactions and transport
1. Transport: Calcium [Endoplasmic Reticulum] => Calcium [Cytoplasm]; transporter: Inositol 1,4,5-trisphosphate receptor type 1 (ITPR1)
2. Lysophosphatidic acid receptor 1 (Homo sapiens)_Gα_Guanosine diphosphate_Gβγ (Homo sapiens) (LPAR1, GNB1, GNG2) => Lysophosphatidic acid_Lysophosphatidic acid receptor 1 (Homo sapiens) (LPAR1) + Guanosine triphosphate_Gα + Gβγ (GNB1, GNG2); in Cell Membrane
3. Adenosine triphosphate => cAMP + Pyrophosphate; enzyme: Adenylate cyclase type 1 (ADCY1); EC 4.6.1.1; in Cytoplasm
4. Water + phosphatidylinositol 4,5-bisphosphate => 1,2-diacyl-sn-glycerol + Inositol 1,4,5-trisphosphate; enzyme: 1-phosphatidylinositol 4,5-bisphosphate phosphodiesterase beta-1 (PLCB1); in Cell Membrane

Regulation
[Guanosine triphosphate:Gαi/o] inhibits (-) Adenylyl cyclase
Lysophosphatidic acid activates (+) [Lysophosphatidic acid receptor 1:Gα:Guanosine diphosphate:Gβγ]
Ras activates (+) RAF
[Guanosine triphosphate:Gαi/o] activates (+) PI3K
[Guanosine triphosphate:Gαi/o] activates (+) Ras
MEK activates (+) MAPK
RAC-alpha serine/threonine-protein kinase (AKT1) activates (+) NF-κB
RAF activates (+) MEK
PI3K activates (+) RAC-alpha serine/threonine-protein kinase (AKT1)
[Guanosine triphosphate:Gα12/13] activates (+) Rho
PI3K activates (+) Rac
Rho activates (+) Serum response factor (SRF)
[Guanosine triphosphate:Gαq/11] activates (+) PLC
Rho activates (+) Rho-associated protein kinase 1 (ROCK1)
Calcium activates (+) PKC
1,2-Diacyl-sn-glycerol activates (+) PKC
Rho-associated protein kinase 1 (ROCK1) activates (+) NF-κB
PKC activates (+) NF-κB
Inositol 1,4,5-trisphosphate activates (+) Inositol 1,4,5-trisphosphate receptor type 1 (ITPR1)

Linked pathways
Phospholipid Biosynthesis (SMP0000025) via Lysophosphatidic acid

Proteins
Gβ (GNB1, P62873); Ras; RAF; MEK; MAPK; Serum response factor (SRF, P11831); Gγ (GNG2, P59768); Rho-associated protein kinase 1 (ROCK1, Q13464); Lysophosphatidic acid receptor 1 (LPAR1, Q92633); Inositol 1,4,5-trisphosphate receptor type 1 (ITPR1, Q14643); Adenylate cyclase type 1 (ADCY1, Q08828); RAC-alpha serine/threonine-protein kinase (AKT1, P31749); 1-phosphatidylinositol 4,5-bisphosphate phosphodiesterase beta-1 (PLCB1, Q9NQ66); PI3K; NF-κB; Rac; Rho; PLC; PKC; Gα; Gαi/o; Gαq/11; Gα12/13; Adenylyl cyclase

Metabolites
1,2-diacyl-sn-glycerol; Adenosine triphosphate; Calcium; Guanosine diphosphate; Guanosine triphosphate; Inositol 1,4,5-trisphosphate; Lysophosphatidic acid; Pyrophosphate; Water; cAMP; phosphatidylinositol 4,5-bisphosphate

References
PMID 25593637, PMID 26594106, PMID 20055701, PMID 24643338, PMID 9070858, PMID 9069262, PMID 14702039, PMID 27108799